Causal activity model. Organism: Danio rerio.

1. activity of rerea [PMID 36576487]
   is causally upstream of or within step 2 (closure of optic fissure) [PMID 36576487]
2. closure of optic fissure
   occurs in: optic fissure [PMID 36576487]

Gene products: rerea

Model: closure of optic fissure enabled by rerea Drer